Transthyretin (gene TTR, UniProt P02766, HMDBP01831, locus 18q12.1); also called ATTR, Prealbumin, TBPA

Organism: Homo sapiens
Type: enzyme
Location: Cytoplasm; Secreted
General function: Involved in hormone activity
Specific function: Thyroid hormone-binding protein. Probably transports thyroxine from the bloodstream to the brain
Domains: Transthyretin (PF00576)

Associated metabolites
Liothyronine; Thyroxine

References
PMID 14702039, PMID 15489334, PMID 12665801, PMID 16335952, PMID 14760718, PMID 6093805, PMID 2990465, PMID 4054629, PMID 2995367, PMID 3818577, PMID 3022108, PMID 2015890, PMID 1666289, PMID 10328977, PMID 4607556, PMID 6300852, PMID 6651852, PMID 6583672, PMID 3135807, PMID 1517749, PMID 1932142, PMID 7923855, PMID 4044580, PMID 1979335, PMID 7474944, PMID 201845, PMID 3714052, PMID 18221012, PMID 4216640, PMID 671542, PMID 8382610, PMID 8428915, PMID 7754382, PMID 9818054, PMID 9733771, PMID 9789022, PMID 10052934, PMID 10986125, PMID 10742177, PMID 11560492, PMID 11243784, PMID 12403615, PMID 12820260, PMID 14583036, PMID 14711308, PMID 15735344, PMID 15981995, PMID 16185074, PMID 15826192, PMID 15769474, PMID 16627944, PMID 17175208, PMID 17196219, PMID 18155178, PMID 19021760, PMID 18095641, PMID 18811132, PMID 18662699, PMID 7599630, PMID 6487335, PMID 3722385, PMID 3675594, PMID 2891727, PMID 2161654, PMID 2363717, PMID 1877623, PMID 1656975, PMID 1997217, PMID 2046936, PMID 1570831, PMID 1734866, PMID 1520326, PMID 1520336, PMID 1544214, PMID 1351039, PMID 1301926, PMID 1362222, PMID 1436517, PMID 8352764, PMID 8038017, PMID 8257997, PMID 8095302, PMID 8019560, PMID 8081397, PMID 8089102, PMID 7914929, PMID 8133316, PMID 7910950, PMID 8309582, PMID 7655883, PMID 7850982, PMID 8579098, PMID 9066351, PMID 8990019, PMID 9605286, PMID 10036587, PMID 10627135, PMID 10694917, PMID 10671063, PMID 9818883, PMID 10211412, PMID 10439117, PMID 10611950, PMID 10529370, PMID 10071047, PMID 10436378, PMID 10842705, PMID 10842718, PMID 10882995, PMID 11445644, PMID 12557757, PMID 11866053, PMID 12050338, PMID 12771253, PMID 12876326, PMID 15214015, PMID 15478468, PMID 15217993, PMID 17453626, PMID 17577687, PMID 17503405, PMID 17635579